acetyl acetonate
Mus musculus, Comparative Toxicogenomics Database, MeSH C049529

Acetyl acetonate analog results in increased expression of mRNA:
- Mt1 (PMID 23085594)
